MNXR205049: reaction in the MetaNetX namespace

Reaction: (7Z,10Z,13Z,16Z,19Z)-docosapentaenoyl-CoA + H2O = all-cis-7,10,13,16,19-docosapentaenoate + H(+) + CoA
Mass and charge balanced.
Compounds:
- (7Z,10Z,13Z,16Z,19Z)-docosapentaenoyl-CoA (MNXM1104511; chebi:73870), C43H64N7O17P3S, charge -4, SMILES CC/C=C\C/C=C\C/C=C\C/C=C\C/C=C\CCCCCC(=O)SCCNC(=O)CCNC(=O)[C@H](O)C(C)(C)COP(=O)([O-])OP(=O)([O-])OC[C@H]1O[C@@H](N2C=NC3=C2N=CN=C3N)[C@H](O)[C@@H]1OP(=O)([O-])[O-]
- H2O (WATER; mnx:WATER), H2O, charge 0, SMILES [H]O[H]
- all-cis-7,10,13,16,19-docosapentaenoate (MNXM1555884; hmdb:HMDB0304261), C22H33O2, charge -1, SMILES CC/C=C\C/C=C\CC=CC/C=C\C/C=C\CCCCCC(=O)[O-]
- H(+) (MNXM1; mnx:PROTON), H, charge 1, SMILES [H+]
- CoA (MNXM727276; chebi:57287), C21H32N7O16P3S, charge -4, SMILES CC(C)(COP(=O)([O-])OP(=O)([O-])OC[C@H]1O[C@@H](N2C=NC3=C2N=CN=C3N)[C@H](O)[C@@H]1OP(=O)([O-])[O-])[C@@H](O)C(=O)NCCC(=O)NCCS

The same reaction in each source database:
- VMH HMR_0366: Water + clupanodonyl CoA => h + Coenzyme A + clupanodonic acid
